Reaction catalysed:
- D-ribose 5-phosphate + ATP = 5-phospho-alpha-D-ribose 1-diphosphate + AMP + H(+)
Rhea reactions: D-ribose 5-phosphate + ATP = 5-phospho-alpha-D-ribose 1-diphosphate + AMP + H(+) (RHEA:15609)
Cofactors recorded on its proteins: Mg(2+) (186)
Pathways recorded on its proteins:
- Metabolic intermediate biosynthesis; 5-phospho-alpha-D-ribose 1-diphosphate biosynthesis; 5-phospho-alpha-D-ribose 1-diphosphate from D-ribose 5-phosphate (route I) (189)
- Cell wall biogenesis; cell wall polysaccharide biosynthesis (1)

Swiss-Prot proteins (204 in 162 organisms):
- Aeropyrum pernix (strain ATCC 700893 / DSM 11879 / JCM 9820 / NBRC 100138 / K1): prs (Q9YAW0)
- Agrobacterium fabrum (strain C58 / ATCC 33970) (Agrobacterium tumefaciens (strain C58)): prs (Q8UDA9)
- Aquifex aeolicus (strain VF5): prs (O67556)
- Arabidopsis thaliana (Mouse-ear cress): PRS1 (Q42581), PRS2 (Q42583), PRS3 (Q93Z66), PRS4 (Q680A5), PRS5 (O64888)
- Archaeoglobus fulgidus (strain ATCC 49558 / DSM 4304 / JCM 9628 / NBRC 100126 / VC-16): prs1 (O29666), prs2 (O28853)
- Bacillus anthracis: prs (Q81VZ0)
- Bacillus caldolyticus: prs (P42816)
- Bacillus cereus (strain ATCC 14579 / DSM 31 / CCUG 7414 / JCM 2152 / NBRC 15305 / NCIMB 9373 / NCTC 2599 / NRRL B-3711): prs (Q81J97)
- Bacillus subtilis (strain 168): prs (P14193)
- Baumannia cicadellinicola subsp. Homalodisca coagulata: prs (Q1LTH2)
- Bifidobacterium longum (strain NCC 2705): prs (Q8G5P2)
- Blochmanniella floridana: prs (Q7VR76)
- Bordetella bronchiseptica (strain ATCC BAA-588 / NCTC 13252 / RB50) (Alcaligenes bronchisepticus): prs (Q7WNY4)
- Bordetella parapertussis (strain 12822 / ATCC BAA-587 / NCTC 13253): prs (Q7W181)
- Bordetella pertussis (strain Tohama I / ATCC BAA-589 / NCTC 13251): prs (Q7VUH1)
- Bos taurus (Bovine): PRPS1 (Q2HJ58)
- Bradyrhizobium diazoefficiens (strain JCM 10833 / BCRC 13528 / IAM 13628 / NBRC 14792 / USDA 110): prs (Q89DJ1)
- Brucella melitensis biotype 1 (strain ATCC 23456 / CCUG 17765 / NCTC 10094 / 16M): prs (Q8YIG1)
- Brucella suis biovar 1 (strain 1330): prs (Q8FZF0)
- Buchnera aphidicola subsp. Acyrthosiphon pisum (strain APS) (Acyrthosiphon pisum symbiotic bacterium): prs (P57266)
- Buchnera aphidicola subsp. Baizongia pistaciae (strain Bp): prs (P59512)
- Buchnera aphidicola subsp. Schizaphis graminum (strain Sg): prs (Q8K9X2)
- Burkholderia pseudomallei (strain K96243): prs (Q63XL8)
- Caldanaerobacter subterraneus subsp. tengcongensis (strain DSM 15242 / JCM 11007 / NBRC 100824 / MB4) (Thermoanaerobacter tengcongensis): prs (Q8R753)
- Campylobacter jejuni subsp. jejuni serotype O:2 (strain ATCC 700819 / NCTC 11168): prs (Q9PP15)
- Candida albicans (Yeast): PRS1 (P46585)
- Caulobacter vibrioides (strain ATCC 19089 / CIP 103742 / CB 15) (Caulobacter crescentus): prs (Q9AAV6)
- Caulobacter vibrioides (strain NA1000 / CB15N) (Caulobacter crescentus): prs (B8GZV1)
- Cereibacter sphaeroides (strain KD131 / KCTC 12085) (Rhodobacter sphaeroides): prs (B9KPJ0)
- Chlorobaculum tepidum (strain ATCC 49652 / DSM 12025 / NBRC 103806 / TLS) (Chlorobium tepidum): prs (Q8KCQ2)
- Chromobacterium violaceum (strain ATCC 12472 / DSM 30191 / JCM 1249 / CCUG 213 / NBRC 12614 / NCIMB 9131 / NCTC 9757 / MK): prs (Q7NQS9)
- Clostridium acetobutylicum (strain ATCC 824 / DSM 792 / JCM 1419 / IAM 19013 / LMG 5710 / NBRC 13948 / NRRL B-527 / VKM B-1787 / 2291 / W): prs (Q97E93)
- Clostridium perfringens (strain 13 / Type A): prs (Q8XHJ4)
- Clostridium tetani (strain Massachusetts / E88): prs (Q899I8)
- Corynebacterium ammoniagenes (Brevibacterium ammoniagenes): prs (O33924)
- Corynebacterium efficiens (strain DSM 44549 / YS-314 / AJ 12310 / JCM 11189 / NBRC 100395): prs (Q8FQV2)
- Corynebacterium glutamicum (strain ATCC 13032 / DSM 20300 / JCM 1318 / BCRC 11384 / CCUG 27702 / LMG 3730 / NBRC 12168 / NCIMB 10025 / NRRL B-2784 / 534): prs (Q8NRU9)
- Coxiella burnetii (strain RSA 493 / Nine Mile phase I): prs (Q83AQ1)
- Deinococcus radiodurans (strain ATCC 13939 / DSM 20539 / JCM 16871 / CCUG 27074 / LMG 4051 / NBRC 15346 / NCIMB 9279 / VKM B-1422 / R1): prs (Q9RUD2)
- Desulfotalea psychrophila (strain LSv54 / DSM 12343): prs (Q6AJL7)
- Dictyostelium discoideum (Social amoeba): prsA (Q54PA9), prsB (Q75JN8), prsC (Q54QU9)
- Enterococcus faecalis (strain ATCC 700802 / V583): prs1 (Q832Z5), prs2 (Q82ZA5)
- Escherichia coli (strain K12): prs (P0A717)
- Escherichia coli O157:H7: prs (P0A719)
- Escherichia coli O6:H1 (strain CFT073 / ATCC 700928 / UPEC): prs (P0A718)
- Fusobacterium nucleatum subsp. nucleatum (strain ATCC 25586 / DSM 15643 / BCRC 10681 / CIP 101130 / JCM 8532 / KCTC 2640 / LMG 13131 / VPI 4355): prs (Q8RHM2)
- Gallus gallus (Chicken): PRPS2 (Q5ZI49)
- Gloeobacter violaceus (strain ATCC 29082 / PCC 7421): prs (Q7NM67)
- Granulibacter bethesdensis (strain ATCC BAA-1260 / CGDNIH1): prs (Q0BPP0)
- Haemophilus ducreyi (strain 35000HP / ATCC 700724): prs (Q7VL55)
- Haemophilus influenzae (strain ATCC 51907 / DSM 11121 / KW20 / Rd): prs (P44328)
- Halalkalibacterium halodurans (strain ATCC BAA-125 / DSM 18197 / FERM 7344 / JCM 9153 / C-125) (Bacillus halodurans): prs (Q9KGJ5)
- Halobacterium salinarum (strain ATCC 29341 / DSM 671 / R1): prs (B0R7B4)
- Halobacterium salinarum (strain ATCC 700922 / JCM 11081 / NRC-1) (Halobacterium halobium): prs (Q9HN88)
- Helicobacter hepaticus (strain ATCC 51449 / 3B1): prs (Q7VFY9)
- Helicobacter pylori (strain ATCC 700392 / 26695) (Campylobacter pylori): prs (P56184)
- Helicobacter pylori (strain J99 / ATCC 700824) (Campylobacter pylori J99): prs (Q9ZLA1)
- Homo sapiens (Human): PRPS1 (P60891), PRPS2 (P11908), PRPS1L1 (P21108)
- Hyphomonas neptunium (strain ATCC 15444): prs (Q0C5A1)
- Lactiplantibacillus plantarum (strain ATCC BAA-793 / NCIMB 8826 / WCFS1) (Lactobacillus plantarum): prs1 (Q88Z84), prs2 (Q88VA5)
- Lactococcus lactis subsp. lactis (strain IL1403) (Streptococcus lactis): prs1 (Q9CHB8), prs2 (Q9CEI4)
- Leptospira interrogans serogroup Icterohaemorrhagiae serovar Lai (strain 56601): prs (Q8EZN0)
- Leptospira interrogans serogroup Icterohaemorrhagiae serovar copenhageni (strain Fiocruz L1-130): prs (Q72V73)
- Listeria innocua serovar 6a (strain ATCC BAA-680 / CLIP 11262): prs1 (Q92F68), prs2 (Q92EF1)
- Listeria ivanovii: prs (Q83YI7)
- Listeria monocytogenes serotype 4b (strain F2365): prs1 (Q724L4), prs2 (Q723E1)
- Listeria monocytogenes serovar 1/2a (strain ATCC BAA-679 / EGD-e): prs1 (Q48793), prs2 (Q8Y9L8)
- Listeria welshimeri: prs (Q83TK1)
- Macaca fascicularis (Crab-eating macaque) (Cynomolgus monkey): PRPS1 (Q4R4U3), PRPS2 (Q4R4R7)
- Maricaulis maris (strain MCS10) (Caulobacter maris): prs (Q0ARN5)
- Marinomonas sp. (strain MWYL1): prs (A6W1C7)
- Mesorhizobium japonicum (strain LMG 29417 / CECT 9101 / MAFF 303099) (Mesorhizobium loti (strain MAFF 303099)): prs (Q98HW3)
- Methanobrevibacter smithii (strain ATCC 35061 / DSM 861 / OCM 144 / PS): prs (A5UNK4)
- Methanocaldococcus jannaschii (strain ATCC 43067 / DSM 2661 / JAL-1 / JCM 10045 / NBRC 100440) (Methanococcus jannaschii): prs (Q58761)
- Methanopyrus kandleri (strain AV19 / DSM 6324 / JCM 9639 / NBRC 100938): prs (Q8TUT6)
- Methanosarcina acetivorans (strain ATCC 35395 / DSM 2834 / JCM 12185 / C2A): prs (Q8TRK8)
- Methanosarcina mazei (strain ATCC BAA-159 / DSM 3647 / Goe1 / Go1 / JCM 11833 / OCM 88) (Methanosarcina frisia): prs (Q8PUX3)
- Methanothermobacter thermautotrophicus (strain ATCC 29096 / DSM 1053 / JCM 10044 / NBRC 100330 / Delta H) (Methanobacterium thermoautotrophicum): prs (O26877)
- Mus musculus (Mouse): Prps1 (Q9D7G0), Prps2 (Q9CS42)
- Mycobacterium bovis (strain ATCC BAA-935 / AF2122/97): prs (P65233)
- Mycobacterium leprae (strain TN): prs (Q9CD45)
- Mycobacterium tuberculosis (strain ATCC 25618 / H37Rv): prs (P9WKE3)
- Mycobacterium tuberculosis (strain CDC 1551 / Oshkosh): prs (P9WKE2)
- Mycoplasmoides genitalium (strain ATCC 33530 / DSM 19775 / NCTC 10195 / G37) (Mycoplasma genitalium): prs (P47304)
- Mycoplasmoides pneumoniae (strain ATCC 29342 / M129 / Subtype 1) (Mycoplasma pneumoniae): prs (P75044)
- Mycoplasmopsis pulmonis (strain UAB CTIP) (Mycoplasma pulmonis): prs (Q98R83)
- Neisseria meningitidis serogroup A / serotype 4A (strain DSM 15465 / Z2491): prs (P65234)
- Neisseria meningitidis serogroup B (strain ATCC BAA-335 / MC58): prs (P65235)
- Nitrosomonas europaea (strain ATCC 19718 / CIP 103999 / KCTC 2705 / NBRC 14298): prs (Q82TQ4)
- Nostoc sp. (strain PCC 7120 / SAG 25.82 / UTEX 2576): prs (Q8YN97)
- Oceanobacillus iheyensis (strain DSM 14371 / CIP 107618 / JCM 11309 / KCTC 3954 / HTE831): prs (Q8EU34)
- Oryza sativa subsp. japonica (Rice): Os02g0127700 (Q6Z2L5), Os06g0617800 (Q69XQ6), Os01g0723600 (Q8S2E5), Os02g0714600 (Q6ZFT5)
- Parasynechococcus marenigrum (strain WH8102): prs (Q7U7L5)
- Pasteurella multocida (strain Pm70): prs (Q9CP22)
- Photorhabdus laumondii subsp. laumondii (strain DSM 15139 / CIP 105565 / TT01) (Photorhabdus luminescens subsp. laumondii): prs (Q7N590)
- Pongo abelii (Sumatran orangutan) (Pongo pygmaeus abelii): PRPS1 (Q5RFJ7), PRPS2 (Q5R8F8)
- Porphyromonas gingivalis (strain ATCC BAA-308 / W83): prs (Q7MT83)
- Prochlorococcus marinus (strain MIT 9313): prs (Q7V6S2)
- Prochlorococcus marinus (strain SARG / CCMP1375 / SS120): prs (Q7VBH4)
- Prochlorococcus marinus subsp. pastoris (strain CCMP1986 / NIES-2087 / MED4): prs (Q7V111)
- Pseudomonas aeruginosa (strain ATCC 15692 / DSM 22644 / CIP 104116 / JCM 14847 / LMG 12228 / 1C / PRS 101 / PAO1): prs (Q9HVC5)
- Pseudomonas putida (strain ATCC 47054 / DSM 6125 / CFBP 8728 / NCIMB 11950 / KT2440): prs (Q88PX6)
- Pseudomonas syringae pv. tomato (strain ATCC BAA-871 / DC3000): prs (Q888C6)
- Pyrobaculum aerophilum (strain ATCC 51768 / DSM 7523 / JCM 9630 / CIP 104966 / NBRC 100827 / IM2): prs (Q8ZU24)
- Pyrococcus abyssi (strain GE5 / Orsay): prs (Q9UY08)
- Pyrococcus furiosus (strain ATCC 43587 / DSM 3638 / JCM 8422 / Vc1): prs (Q8U458)
- Pyrococcus horikoshii (strain ATCC 700860 / DSM 12428 / JCM 9974 / NBRC 100139 / OT-3): prs (O59586)
- Ralstonia nicotianae (strain ATCC BAA-1114 / GMI1000) (Ralstonia solanacearum): prs (Q8Y2E1)
- Rattus norvegicus (Rat): Prps1 (P60892), Prps2 (P09330)
- Rhizobium meliloti (strain 1021) (Ensifer meliloti) (Sinorhizobium meliloti): prs (Q92N73)
- Rhodopirellula baltica (strain DSM 10527 / NCIMB 13988 / SH1): prs (Q7UPM4)
- Saccharolobus solfataricus (strain ATCC 35092 / DSM 1617 / JCM 11322 / P2) (Sulfolobus solfataricus): prs (Q97Z86)
- Saccharomyces cerevisiae (strain ATCC 204508 / S288c) (Baker's yeast): PRS1 (P32895), PRS2 (P38620), PRS3 (P38689), PRS4 (P38063), PRS5 (Q12265)
- Salmonella typhi: prs (P0A1V7)
- Salmonella typhimurium (strain LT2 / SGSC1412 / ATCC 700720): prs (P0A1V6)
- Schizosaccharomyces pombe (strain 972 / ATCC 24843) (Fission yeast): SPAC4A8.14 (P41831), SPCC1620.06c (O94413), SPBC3D6.06c (P87171)
- Shewanella oneidensis (strain ATCC 700550 / JCM 31522 / CIP 106686 / LMG 19005 / NCIMB 14063 / MR-1): prs (Q8EAQ9)
- Spinacia oleracea (Spinach): PRS1 (Q9XG98), PRS2 (Q9XG99), PRS3 (Q9XGA0), PRS4 (Q9XGA1)
- Staphylococcus aureus (strain COL): prs (Q5HIH5)
- Staphylococcus aureus (strain MRSA252): prs (Q6GJH1)
- Staphylococcus aureus (strain MSSA476): prs (Q6GBY8)
- Staphylococcus aureus (strain MW2): prs (P65238)
- Staphylococcus aureus (strain Mu50 / ATCC 700699): prs (P65236)
- Staphylococcus aureus (strain N315): prs (P65237)
- Staphylococcus epidermidis (strain ATCC 12228 / FDA PCI 1200): prs (Q8CQU7)
- Staphylococcus epidermidis (strain ATCC 35984 / DSM 28319 / BCRC 17069 / CCUG 31568 / BM 3577 / RP62A): prs (Q5HRQ5)
- Staphylococcus haemolyticus (strain JCSC1435): prs (Q4L3F7)
- Staphylococcus saprophyticus subsp. saprophyticus (strain ATCC 15305 / DSM 20229 / NCIMB 8711 / NCTC 7292 / S-41): prs (Q49V09)
- Streptococcus agalactiae serotype III (strain NEM316): prs1 (Q8E7X8), prs2 (Q8E568)
- Streptococcus agalactiae serotype V (strain ATCC BAA-611 / 2603 V/R): prs1 (Q8E2H0), prs2 (Q8DZK4)
- Streptococcus mutans serotype c (strain ATCC 700610 / UA159): prs1 (Q8DWM2), prs2 (Q8DU94)
- Streptococcus pneumoniae (strain ATCC BAA-255 / R6): prs1 (P65240), prs2 (P65242)
- Streptococcus pneumoniae serotype 4 (strain ATCC BAA-334 / TIGR4): prs1 (P65239), prs2 (P65241)
- Streptococcus pyogenes serotype M1: prs1 (P65243), prs2 (Q99ZR0)
- Streptococcus pyogenes serotype M18 (strain MGAS8232): prs1 (P65245), prs2 (Q8P137)
- Streptococcus pyogenes serotype M3 (strain ATCC BAA-595 / MGAS315): prs1 (P0DB98), prs2 (P0DC00)
- Streptococcus pyogenes serotype M3 (strain SSI-1): prs1 (P0DB99), prs2 (P0DC01)
- Streptococcus pyogenes serotype M6 (strain ATCC BAA-946 / MGAS10394): prs1 (Q5XEL0), prs2 (Q5XC85)
- Streptomyces avermitilis (strain ATCC 31267 / DSM 46492 / JCM 5070 / NBRC 14893 / NCIMB 12804 / NRRL 8165 / MA-4680): prs (Q82HE7)
- Streptomyces coelicolor (strain ATCC BAA-471 / A3(2) / M145): SCO0782 (Q9EWS0), prs (Q9K3U0)
- Sulfolobus acidocaldarius (strain ATCC 33909 / DSM 639 / JCM 8929 / NBRC 15157 / NCIMB 11770): prs (Q4J9A6)
- Sulfurisphaera tokodaii (strain DSM 16993 / JCM 10545 / NBRC 100140 / 7) (Sulfolobus tokodaii): prs (Q973F3)
- Synechococcus elongatus (strain ATCC 33912 / PCC 7942 / FACHB-805) (Anacystis nidulans R2): prs (Q59988)
- Synechocystis sp. (strain ATCC 27184 / PCC 6803 / Kazusa): prs (Q55848)
- Thermococcus kodakarensis (strain ATCC BAA-918 / JCM 12380 / KOD1) (Pyrococcus kodakaraensis (strain KOD1)): prs (O52958)
- Thermoplasma acidophilum (strain ATCC 25905 / DSM 1728 / JCM 9062 / NBRC 15155 / AMRC-C165): prs (Q9HLV6)
- Thermoplasma volcanium (strain ATCC 51530 / DSM 4299 / JCM 9571 / NBRC 15438 / GSS1): prs (Q97CA5)
- Thermosipho africanus (strain TCF52B): prs (B7IFM5)
- Thermotoga maritima (strain ATCC 43589 / DSM 3109 / JCM 10099 / NBRC 100826 / MSB8): prs (Q9X1W3)
- Ureaplasma parvum serovar 3 (strain ATCC 700970): prs (Q9PQV0)
- Vibrio cholerae serotype O1 (strain ATCC 39315 / El Tor Inaba N16961): prs (Q9KQ22)
- Vibrio parahaemolyticus serotype O3:K6 (strain RIMD 2210633): prs (Q87RN8)
- Vibrio vulnificus (strain CMCP6): prs (Q8DFF5)
- Vibrio vulnificus (strain YJ016): prs (Q7MMZ1)
- Wolinella succinogenes (strain ATCC 29543 / DSM 1740 / CCUG 13145 / JCM 31913 / LMG 7466 / NCTC 11488 / FDC 602W) (Vibrio succinogenes): prs (Q7M8J0)
- Xanthomonas campestris pv. campestris (strain ATCC 33913 / DSM 3586 / NCPPB 528 / LMG 568 / P 25): prs (Q8PC63)
- Xanthomonas citri pv. citri (strain 306): prs (Q8PNU0)
- Xenopus laevis (African clawed frog): prps2 (Q7ZXC9)
- Xenopus tropicalis (Western clawed frog) (Silurana tropicalis): prps2 (Q5XGI0)
- Xylella fastidiosa (strain 9a5c): prs (Q9PA76)
- Xylella fastidiosa (strain Temecula1 / ATCC 700964): prs (Q87A22)
- Yersinia pestis: prs (Q8ZEY2)

This is EC 2.7.6.1, ribose-phosphate diphosphokinase.
Other names: Phosphoribosyl diphosphate synthetase; Phosphoribosyl pyrophosphate synthetase; ribose-phosphate pyrophosphokinase
Class: Transferases (EC 2.-.-.-) > Transferring phosphorus-containing groups (EC 2.7.-.-) > Diphosphotransferases (EC 2.7.6.-)
Comments:
- dATP can also act as donor.
